Pathway: lipoprotein biosynthesis (diacylglyceryl transfer)
Organism: Chlamydia caviae (strain ATCC VR-813 / DSM 19441 / 03DC25 / GPIC) (Chlamydophila caviae)

Class: Protein modification

Member: Phosphatidylglycerol--prolipoprotein diacylglyceryl transferase, gene lgt (CCA_00471), UniProt Q823E7, EC 2.5.1.145
  L-cysteinyl-[prolipoprotein] + a 1,2-diacyl-sn-glycero-3-phospho-(1'-sn-glycerol) = an S-1,2-diacyl-sn-glyceryl-L-cysteinyl-[prolipoprotein] + sn-glycerol 1-phosphate + H(+) [RHEA:56712]
  Location: Cell inner membrane; Multi-pass membrane protein
  Function: Catalyzes the transfer of the diacylglyceryl group from phosphatidylglycerol to the sulfhydryl group of the N-terminal cysteine of a prolipoprotein, the first step in the formation of mature lipoproteins.
  Evidence for the pathway: by sequence model
